Organism: Saccharomyces cerevisiae S288C
Source: Saccharomyces Genome Database (part 3 of 3)

- LUG1 (YLR352W), Lug1p: chromatin immunoprecipitation-chip, cellular response to heat
- TAL1 (YLR354C), sedoheptulose-7-phosphate:D-glyceraldehyde-3-phosphate transaldolase TAL1: chromatin immunoprecipitation-chip, cellular response to heat; microarray RNA expression level
- ILV5 (YLR355C), ketol-acid reductoisomerase: microarray RNA expression level
- ATG33 (YLR356W), Atg33p: chromatin immunoprecipitation-chip, cellular response to heat
- RSC2 (YLR357W), Rsc2p: chromatin immunoprecipitation-chip, cellular response to heat
- SEC61 (YLR378C), translocon subunit SEC61: chromatin immunoprecipitation-chip
- CSR1 (YLR380W), Csr1p: chromatin immunoprecipitation-chip
- CCW14 (YLR390W-A), Ccw14p: chromatin immunoprecipitation-chip, cellular response to heat; chromatin immunoprecipitation-chip
- SFP1 (YLR403W), zinc-coordinating transcription factor SFP1: chromatin immunoprecipitation-chip, cellular response to heat
- BLS1 (YLR408C), Bls1p: chromatin immunoprecipitation-chip, cellular response to heat
- YLR410W-A, gag protein: microarray RNA expression level
- YLR412C-A, uncharacterized protein: chromatin immunoprecipitation-chip, cellular response to heat
- BER1 (YLR412W), Ber1p: chromatin immunoprecipitation-chip, cellular response to heat
- TDA5 (YLR426W), Tda5p: chromatin immunoprecipitation-chip, cellular response to heat
- SEN1 (YLR430W), DNA/RNA helicase SEN1: chromatin immunoprecipitation-chip, cellular response to heat
- YLR466C-B: chromatin immunoprecipitation-chip, cellular response to heat
- YPT7 (YML001W), Rab family GTPase YPT7: chromatin immunoprecipitation-chip
- SPT5 (YML010W), transcription elongation factor SPT5: chromatin immunoprecipitation-chip, cellular response to heat
- RAD33 (YML011C), Rad33p: chromatin immunoprecipitation-chip, cellular response to heat
- PSP2 (YML017W), Psp2p: chromatin immunoprecipitation-chip, cellular response to heat
- RCF1 (YML030W), respiratory supercomplex assembly factor RCF1: chromatin immunoprecipitation-chip, cellular response to heat
- RAD52 (YML032C), recombinase RAD52: chromatin immunoprecipitation-chip, cellular response to heat
- YML039W, gag-pol fusion protein: microarray RNA expression level
- YML040W, gag protein: microarray RNA expression level
- RRN11 (YML043C), Rrn11p: chromatin immunoprecipitation-chip, cellular response to heat
- YML045W, gag-pol fusion protein: microarray RNA expression level
- YML045W-A, gag protein: microarray RNA expression level
- SUR7 (YML052W), Sur7p: chromatin immunoprecipitation-chip, cellular response to heat
- YML053C, uncharacterized protein: chromatin immunoprecipitation-chip, cellular response to heat
- SML1 (YML058W), ribonucleotide reductase inhibiting protein SML1: chromatin immunoprecipitation-chip, cellular response to heat; microarray RNA expression level
- RPL6A (YML073C), 60S ribosomal protein eL6 RPL6A: microarray RNA expression level
- ATP18 (YML081C-A), F1F0 ATP synthase subunit i: chromatin immunoprecipitation-chip
- TDA9 (YML081W), Tda9p: chromatin immunoprecipitation-chip
- YML082W, putative cystathionine gamma-synthase: chromatin immunoprecipitation-chip, cellular response to heat
- TSL1 (YML100W), trehalose 6-phosphate synthase/phosphatase complex subunit: chromatin immunoprecipitation-chip, cellular response to heat
- CUE4 (YML101C), Cue4p: chromatin immunoprecipitation-chip, cellular response to heat
- CAC2 (YML102W), Cac2p: chromatin immunoprecipitation-chip, cellular response to heat
- SEC65 (YML105C), RNA-binding signal recognition particle subunit SEC65: chromatin immunoprecipitation-chip, cellular response to heat
- PML39 (YML107C), Pml39p: microarray RNA expression level
- ZDS2 (YML109W), Zds2p: chromatin immunoprecipitation-chip, cellular response to heat
- TAF8 (YML114C), Taf8p: chromatin immunoprecipitation-chip, cellular response to heat
- YML119W, uncharacterized protein: chromatin immunoprecipitation-chip
- NDI1 (YML120C), NADH-ubiquinone reductase (H(+)-translocating) NDI1: chromatin immunoprecipitation-chip
- TUB3 (YML124C), alpha-tubulin TUB3: chromatin immunoprecipitation-chip, cellular response to heat
- ERG13 (YML126C), hydroxymethylglutaryl-CoA synthase: microarray RNA expression level
- COX14 (YML129C), Cox14p: chromatin immunoprecipitation-chip
- AIM34 (YMR003W), Aim34p: chromatin immunoprecipitation-chip, cellular response to heat
- STB4 (YMR019W), Stb4p: chromatin immunoprecipitation-chip, cellular response to heat
- SUB1 (YMR039C), chromatin-binding transcription coactivator SUB1: chromatin immunoprecipitation-chip
- YET2 (YMR040W), Yet2p: chromatin immunoprecipitation-chip
- YMR045C, gag-pol fusion protein: microarray RNA expression level
- YMR046C, gag protein: microarray RNA expression level
- NUP116 (YMR047C), FG-nucleoporin NUP116: chromatin immunoprecipitation-chip, cellular response to heat; chromatin immunoprecipitation-chip
- CSM3 (YMR048W), Csm3p: chromatin immunoprecipitation-chip, cellular response to heat; chromatin immunoprecipitation-chip
- ERB1 (YMR049C), ribosome biogenesis protein ERB1: chromatin immunoprecipitation-chip, cellular response to heat
- YMR050C, gag-pol fusion protein: microarray RNA expression level
- YMR051C, gag protein: microarray RNA expression level
- SDD2 (YMR074C), Sdd2p: chromatin immunoprecipitation-chip, cellular response to heat
- PDS5 (YMR076C), sister chromatid cohesion factor PDS5: chromatin immunoprecipitation-chip, cellular response to heat
- YMR085W, uncharacterized protein: microarray RNA expression level
- YMR099C, glucose-6-phosphate 1-epimerase: chromatin immunoprecipitation-chip, cellular response to heat
- YMR114C, putative peptide hydrolase: chromatin immunoprecipitation-chip, cellular response to heat
- MGR3 (YMR115W), Mgr3p: chromatin immunoprecipitation-chip, cellular response to heat
- SPC24 (YMR117C), kinetochore-associated Ndc80 complex subunit SPC24: chromatin immunoprecipitation-chip, cellular response to heat; chromatin immunoprecipitation-chip
- ADE17 (YMR120C), bifunctional phosphoribosylaminoimidazolecarboxamide formyltransferase/IMP cyclohydrolase ADE17: microarray RNA expression level
- RPL15B (YMR121C), 60S ribosomal protein eL15 RPL15B: chromatin immunoprecipitation-chip
- NCW1 (YMR122W-A), Ncw1p: chromatin immunoprecipitation-chip, cellular response to heat; chromatin immunoprecipitation-chip
- PKR1 (YMR123W), Pkr1p: chromatin immunoprecipitation-chip
- TIF34 (YMR146C), translation initiation factor eIF3 subunit i: chromatin immunoprecipitation-chip, cellular response to heat
- SWP1 (YMR149W), dolichyl-diphosphooligosaccharide-protein glycotransferase: chromatin immunoprecipitation-chip, cellular response to heat
- HLJ1 (YMR161W), type I HSP40 co-chaperone HLJ1: chromatin immunoprecipitation-chip, cellular response to heat
- MLH1 (YMR167W), mismatch repair ATPase MLH1: chromatin immunoprecipitation-chip, cellular response to heat
- ALD2 (YMR170C), aldehyde dehydrogenase (NAD(+)) ALD2: microarray RNA expression level
- FPY1 (YMR178W), flavin adenine dinucleotide pyrophosphatase: chromatin immunoprecipitation-chip, cellular response to heat
- RGM1 (YMR182C), Rgm1p: chromatin immunoprecipitation-chip
- MIN3 (YMR182W-A), Min3p: chromatin immunoprecipitation-chip
- SSO2 (YMR183C), syntaxin: chromatin immunoprecipitation-chip, cellular response to heat
- ADD37 (YMR184W), Add37p: chromatin immunoprecipitation-chip, cellular response to heat
- HSC82 (YMR186W), Hsp90 family chaperone HSC82: chromatin immunoprecipitation-chip, cellular response to heat; chromatin immunoprecipitation-chip; microarray RNA expression level
- MRPS17 (YMR188C), mitochondrial 37S ribosomal protein uS17m MRPS17: chromatin immunoprecipitation-chip
- GCV2 (YMR189W), glycine decarboxylase subunit P: chromatin immunoprecipitation-chip
- SGS1 (YMR190C), ATP-dependent DNA helicase SGS1: chromatin immunoprecipitation-chip, cellular response to heat
- SPG5 (YMR191W), Spg5p: chromatin immunoprecipitation-chip, cellular response to heat
- CMC4 (YMR194C-B), Cmc4p: chromatin immunoprecipitation-chip, cellular response to heat
- YMR196W, uncharacterized protein: chromatin immunoprecipitation-chip, cellular response to heat
- ERG2 (YMR202W), C-8 sterol isomerase ERG2: microarray RNA expression level
- HFA1 (YMR207C), acetyl-CoA carboxylase HFA1: chromatin immunoprecipitation-chip, cellular response to heat
- ERG12 (YMR208W), mevalonate kinase: chromatin immunoprecipitation-chip, cellular response to heat
- SCJ1 (YMR214W), Scj1p: chromatin immunoprecipitation-chip, cellular response to heat; chromatin immunoprecipitation-chip
- FMP42 (YMR221C), Fmp42p: chromatin immunoprecipitation-chip
- HOR7 (YMR251W-A), Hor7p: chromatin immunoprecipitation-chip, cellular response to heat; microarray RNA expression level
- CUE1 (YMR264W), Cue1p: chromatin immunoprecipitation-chip, cellular response to heat
- BUL1 (YMR275C), ubiquitin-ubiquitin ligase BUL1: chromatin immunoprecipitation-chip, cellular response to heat
- CAT8 (YMR280C), DNA-binding transcription factor CAT8: chromatin immunoprecipitation-chip
- GPI12 (YMR281W), N-acetylglucosaminylphosphatidylinositol deacetylase: chromatin immunoprecipitation-chip, cellular response to heat; chromatin immunoprecipitation-chip
- HAS1 (YMR290C), ATP-dependent RNA helicase HAS1: chromatin immunoprecipitation-chip, cellular response to heat
- GOT1 (YMR292W), Got1p: chromatin immunoprecipitation-chip, cellular response to heat
- LCB1 (YMR296C), serine C-palmitoyltransferase LCB1: chromatin immunoprecipitation-chip, cellular response to heat
- FKS3 (YMR306W), putative 1,3-beta-D-glucan synthase: chromatin immunoprecipitation-chip, cellular response to heat
- GAS1 (YMR307W), 1,3-beta-glucanosyltransferase GAS1: chromatin immunoprecipitation-chip, cellular response to heat
- PRE5 (YMR314W), proteasome core particle subunit alpha 6: chromatin immunoprecipitation-chip, cellular response to heat
- LST8 (YNL006W), TOR complex subunit LST8: chromatin immunoprecipitation-chip, cellular response to heat
- ASI3 (YNL008C), putative ubiquitin-protein ligase ASI3: chromatin immunoprecipitation-chip
- YNL034W, uncharacterized protein: chromatin immunoprecipitation-chip, cellular response to heat
- YNL054W-A, gag protein: microarray RNA expression level
- GCD10 (YNL062C), tRNA 1-methyladenosine methyltransferase subunit GCD10: chromatin immunoprecipitation-chip, cellular response to heat
- SUN4 (YNL066W), putative glucosidase SUN4: chromatin immunoprecipitation-chip, cellular response to heat
- RPL9B (YNL067W), 60S ribosomal protein uL6 RPL9B: microarray RNA expression level
- RPL16B (YNL069C), 60S ribosomal protein uL13 RPL16B: microarray RNA expression level
- IMP4 (YNL075W), snoRNA-binding rRNA-processing protein IMP4: chromatin immunoprecipitation-chip, cellular response to heat
- RHO2 (YNL090W), Rho family GTPase RHO2: chromatin immunoprecipitation-chip
- NST1 (YNL091W), Nst1p: chromatin immunoprecipitation-chip
- OCA1 (YNL099C), putative tyrosine protein phosphatase OCA1: chromatin immunoprecipitation-chip, cellular response to heat
- CYB5 (YNL111C), Cyb5p: chromatin immunoprecipitation-chip
- RPC19 (YNL113W), DNA-directed RNA polymerase core subunit RPC19: chromatin immunoprecipitation-chip
- YNL115C, uncharacterized protein: chromatin immunoprecipitation-chip
- NCS2 (YNL119W), Ncs2p: chromatin immunoprecipitation-chip, cellular response to heat
- NAF1 (YNL124W), RNA-binding snoRNP assembly protein: chromatin immunoprecipitation-chip, cellular response to heat
- SPC98 (YNL126W), Spc98p: chromatin immunoprecipitation-chip, cellular response to heat
- TOM22 (YNL131W), Tom22p: chromatin immunoprecipitation-chip, cellular response to heat
- FPR1 (YNL135C), peptidylprolyl isomerase FPR1: chromatin immunoprecipitation-chip, cellular response to heat
- MPF1 (YNL144C), Mpf1p: chromatin immunoprecipitation-chip, cellular response to heat
- PGA2 (YNL149C), Pga2p: chromatin immunoprecipitation-chip, cellular response to heat
- YGP1 (YNL160W), Ygp1p: microarray RNA expression level
- PSD1 (YNL169C), phosphatidylserine decarboxylase 1: chromatin immunoprecipitation-chip
- MRPL22 (YNL177C), mitochondrial 54S ribosomal protein uL22m MRPL22: chromatin immunoprecipitation-chip, cellular response to heat
- MRPL19 (YNL185C), mitochondrial 54S ribosomal protein uL11m MRPL19: chromatin immunoprecipitation-chip, cellular response to heat
- UBP10 (YNL186W), ubiquitin-specific protease UBP10: chromatin immunoprecipitation-chip, cellular response to heat
- RAP1 (YNL216W), DNA-binding transcription factor RAP1: chromatin immunoprecipitation-chip, cellular response to heat
- POP1 (YNL221C), ribonuclease P/MRP protein subunit POP1: chromatin immunoprecipitation-chip, cellular response to heat
- URE2 (YNL229C), glutathione peroxidase: chromatin immunoprecipitation-chip, cellular response to heat
- PDR16 (YNL231C), phosphatidylinositol transporter: chromatin immunoprecipitation-chip, cellular response to heat
- CSL4 (YNL232W), exosome non-catalytic core subunit CSL4: chromatin immunoprecipitation-chip, cellular response to heat
- SLA2 (YNL243W), Sla2p: chromatin immunoprecipitation-chip
- SUI1 (YNL244C), translation initiation factor eIF1: chromatin immunoprecipitation-chip
- CRS1 (YNL247W), cysteine--tRNA ligase: chromatin immunoprecipitation-chip, cellular response to heat
- RPA49 (YNL248C), DNA-directed RNA polymerase I subunit RPA49: chromatin immunoprecipitation-chip, cellular response to heat
- POL2 (YNL262W), DNA polymerase epsilon catalytic subunit: chromatin immunoprecipitation-chip, cellular response to heat
- YIF1 (YNL263C), protein transporter YIF1: chromatin immunoprecipitation-chip, cellular response to heat
- BNI1 (YNL271C), formin BNI1: chromatin immunoprecipitation-chip, cellular response to heat
- TOF1 (YNL273W), Tof1p: chromatin immunoprecipitation-chip, cellular response to heat
- PRM1 (YNL279W), pheromone-regulated protein PRM1: chromatin immunoprecipitation-chip
- ERG24 (YNL280C), delta(14)-sterol reductase: chromatin immunoprecipitation-chip
- HCH1 (YNL281W), Hch1p: chromatin immunoprecipitation-chip, cellular response to heat
- YNL284C-A, gag protein: microarray RNA expression level
- SEC21 (YNL287W), coatomer subunit gamma: chromatin immunoprecipitation-chip, cellular response to heat
- CLA4 (YNL298W), serine/threonine protein kinase CLA4: chromatin immunoprecipitation-chip, cellular response to heat
- BXI1 (YNL305C), Bxi1p: chromatin immunoprecipitation-chip, cellular response to heat
- KRI1 (YNL308C), Kri1p: chromatin immunoprecipitation-chip
- YRF1-6 (YNL339C), Y' element ATP-dependent helicase protein 1 copy 6: chromatin immunoprecipitation-chip, cellular response to heat
- PRP2 (YNR011C), DEAH-box RNA-dependent ATPase PRP2: chromatin immunoprecipitation-chip
- URK1 (YNR012W), uridine kinase URK1: chromatin immunoprecipitation-chip
- PPG1 (YNR032W), putative serine/threonine-protein kinase PPG1: chromatin immunoprecipitation-chip, cellular response to heat
- RSM19 (YNR037C), mitochondrial 37S ribosomal protein uS19m RSM19: chromatin immunoprecipitation-chip, cellular response to heat
- DBP6 (YNR038W), putative ATP-dependent RNA helicase DBP6: chromatin immunoprecipitation-chip, cellular response to heat
- ZRG17 (YNR039C), Zn(2+) transporter ZRG17: chromatin immunoprecipitation-chip
- MRX15 (YNR040W), Mrx15p: chromatin immunoprecipitation-chip
- MVD1 (YNR043W), diphosphomevalonate decarboxylase MVD1: microarray RNA expression level
- LYS9 (YNR050C), saccharopine dehydrogenase (NADP+, L-glutamate-forming): microarray RNA expression level
- POP2 (YNR052C), CCR4-NOT core DEDD family RNase subunit POP2: chromatin immunoprecipitation-chip, cellular response to heat
- SIN3 (YOL004W), transcriptional regulator SIN3: chromatin immunoprecipitation-chip
- RPB11 (YOL005C), DNA-directed RNA polymerase II core subunit RPB11: chromatin immunoprecipitation-chip
- TOP1 (YOL006C), DNA topoisomerase 1: chromatin immunoprecipitation-chip
- IFM1 (YOL023W), translation initiation factor 2: chromatin immunoprecipitation-chip, cellular response to heat
- RPP2A (YOL039W), ribosomal protein P2 RPP2A: microarray RNA expression level
- RPS15 (YOL040C), 40S ribosomal protein uS19 RPS15: microarray RNA expression level
- DDR2 (YOL052C-A), Ddr2p: microarray RNA expression level
- PRS5 (YOL061W), ribose phosphate diphosphokinase subunit PRS5: chromatin immunoprecipitation-chip, cellular response to heat
- APM4 (YOL062C), Apm4p: chromatin immunoprecipitation-chip, cellular response to heat
- MET22 (YOL064C), 3'(2'),5'-bisphosphate nucleotidase: microarray RNA expression level
- NUF2 (YOL069W), kinetochore-associated Ndc80 complex subunit NUF2: chromatin immunoprecipitation-chip, cellular response to heat
- ATG19 (YOL082W), Atg19p: chromatin immunoprecipitation-chip, cellular response to heat
- ADH1 (YOL086C), alcohol dehydrogenase ADH1: chromatin immunoprecipitation-chip, cellular response to heat
- YOL103W-A, gag protein: microarray RNA expression level
- YOL103W-B, gag-pol fusion protein: microarray RNA expression level
- SKM1 (YOL113W), putative serine/threonine protein kinase SKM1: chromatin immunoprecipitation-chip, cellular response to heat
- RPL18A (YOL120C), 60S ribosomal protein eL18 RPL18A: microarray RNA expression level
- MDH2 (YOL126C), malate dehydrogenase MDH2: microarray RNA expression level
- VPS68 (YOL129W), Vps68p: chromatin immunoprecipitation-chip, cellular response to heat
- ALR1 (YOL130W), Mg(2+) transporter ALR1: chromatin immunoprecipitation-chip, cellular response to heat
- NOP8 (YOL144W), Nop8p: chromatin immunoprecipitation-chip, cellular response to heat; chromatin immunoprecipitation-chip
- CTR9 (YOL145C), Ctr9p: chromatin immunoprecipitation-chip
- SPT20 (YOL148C), Spt20p: chromatin immunoprecipitation-chip, cellular response to heat
- ENB1 (YOL158C), Enb1p: chromatin immunoprecipitation-chip, cellular response to heat
- YOR012W, uncharacterized protein: chromatin immunoprecipitation-chip, cellular response to heat
- SFM1 (YOR021C), protein-arginine N-methyltransferase SFM1: chromatin immunoprecipitation-chip, cellular response to heat; chromatin immunoprecipitation-chip
- AHC1 (YOR023C), Ahc1p: chromatin immunoprecipitation-chip, cellular response to heat
- HST3 (YOR025W), NAD-dependent histone deacetylase HST3: chromatin immunoprecipitation-chip, cellular response to heat
- CRS5 (YOR031W), pseudo: chromatin immunoprecipitation-chip, cellular response to heat
- GLO4 (YOR040W), hydroxyacylglutathione hydrolase GLO4: chromatin immunoprecipitation-chip, cellular response to heat
- IRC23 (YOR044W), Irc23p: chromatin immunoprecipitation-chip
- RAT1 (YOR048C), ssRNA exonuclease RAT1: chromatin immunoprecipitation-chip, cellular response to heat; chromatin immunoprecipitation-chip
- RPL3 (YOR063W), 60S ribosomal protein uL3 RPL3: microarray RNA expression level
- YNG1 (YOR064C), Yng1p: chromatin immunoprecipitation-chip, cellular response to heat
- GYP1 (YOR070C), GTPase-activating protein GYP1: chromatin immunoprecipitation-chip, cellular response to heat
- SKI7 (YOR076C), Ski7p: chromatin immunoprecipitation-chip, cellular response to heat
- RTS2 (YOR077W), Rts2p: chromatin immunoprecipitation-chip, cellular response to heat
- CMR2 (YOR093C), Cmr2p: chromatin immunoprecipitation-chip, cellular response to heat; chromatin immunoprecipitation-chip
- ARF3 (YOR094W), Arf family GTPase ARF3: chromatin immunoprecipitation-chip, cellular response to heat; chromatin immunoprecipitation-chip
- NUP1 (YOR098C), FG-nucleoporin NUP1: chromatin immunoprecipitation-chip, cellular response to heat
- KTR1 (YOR099W), alpha-1,2-mannosyltransferase KTR1: chromatin immunoprecipitation-chip, cellular response to heat
- LEU9 (YOR108W), 2-isopropylmalate synthase LEU9: chromatin immunoprecipitation-chip, cellular response to heat
- RPO31 (YOR116C), DNA-directed RNA polymerase III core subunit RPO31: chromatin immunoprecipitation-chip
- RPT5 (YOR117W), proteasome regulatory particle base subunit RPT5: chromatin immunoprecipitation-chip
- PFY1 (YOR122C), profilin: chromatin immunoprecipitation-chip
- ADE2 (YOR128C), phosphoribosylaminoimidazole carboxylase ADE2: chromatin immunoprecipitation-chip
- RUP1 (YOR138C), Rup1p: chromatin immunoprecipitation-chip, cellular response to heat
- SPP2 (YOR148C), spliceosome ATPase-activating subunit SPP2: chromatin immunoprecipitation-chip, cellular response to heat
- SMP3 (YOR149C), glycosylphosphatidylinositol-alpha 1,2 mannosyltransferase: chromatin immunoprecipitation-chip
- MRPL23 (YOR150W), mitochondrial 54S ribosomal protein uL13m MRPL23: chromatin immunoprecipitation-chip
- RPB2 (YOR151C), DNA-directed RNA polymerase II core subunit RPB2: chromatin immunoprecipitation-chip, cellular response to heat
- PUP1 (YOR157C), proteasome core particle subunit beta 2: chromatin immunoprecipitation-chip
- PET123 (YOR158W), mitochondrial 37S ribosomal protein mS26 PET123: chromatin immunoprecipitation-chip
- DDP1 (YOR163W), polyphosphatase DDP1: chromatin immunoprecipitation-chip, cellular response to heat
- LCB4 (YOR171C), sphinganine kinase LCB4: chromatin immunoprecipitation-chip, cellular response to heat
- YRM1 (YOR172W), Yrm1p: chromatin immunoprecipitation-chip, cellular response to heat
- GSP2 (YOR185C), Ran GTPase GSP2: chromatin immunoprecipitation-chip, cellular response to heat
- TUF1 (YOR187W), translation elongation factor Tu: chromatin immunoprecipitation-chip
- IES4 (YOR189W), Ies4p: chromatin immunoprecipitation-chip, cellular response to heat
- YOR192C-A, gag protein: microarray RNA expression level
- YOR192C-B, gag-pol fusion protein: microarray RNA expression level
- TOA1 (YOR194C), transcription initiation factor IIA large subunit: microarray RNA expression level
- LIP5 (YOR196C), lipoate synthase: chromatin immunoprecipitation-chip, cellular response to heat
- MCA1 (YOR197W), Ca(2+)-dependent cysteine protease MCA1: chromatin immunoprecipitation-chip, cellular response to heat
- NPT1 (YOR209C), nicotinate phosphoribosyltransferase: microarray RNA expression level
- RCN2 (YOR220W), Rcn2p: chromatin immunoprecipitation-chip, cellular response to heat
- HES1 (YOR237W), oxysterol-binding protein related protein HES1: chromatin immunoprecipitation-chip, cellular response to heat
- ENV9 (YOR246C), Env9p: chromatin immunoprecipitation-chip, cellular response to heat
- SRL1 (YOR247W), Srl1p: microarray RNA expression level
- YOR248W: microarray RNA expression level
- RPT4 (YOR259C), proteasome regulatory particle base subunit RPT4: chromatin immunoprecipitation-chip, cellular response to heat
- GCD1 (YOR260W), translation initiation factor eIF2B subunit gamma: chromatin immunoprecipitation-chip, cellular response to heat
- RPN8 (YOR261C), proteasome regulatory particle lid subunit RPN8: chromatin immunoprecipitation-chip, cellular response to heat
- RBL2 (YOR265W), Rbl2p: chromatin immunoprecipitation-chip, cellular response to heat
- FSF1 (YOR271C), Fsf1p: chromatin immunoprecipitation-chip
- YTM1 (YOR272W), Ytm1p: chromatin immunoprecipitation-chip
- TPO4 (YOR273C), Tpo4p: chromatin immunoprecipitation-chip, cellular response to heat
- RIM20 (YOR275C), Rim20p: chromatin immunoprecipitation-chip, cellular response to heat
- CAF20 (YOR276W), Caf20p: chromatin immunoprecipitation-chip, cellular response to heat
- YOR277C: microarray RNA expression level
- FSH3 (YOR280C), putative serine hydrolase: microarray RNA expression level
- RDL1 (YOR285W), thiosulfate sulfurtransferase RDL1: chromatin immunoprecipitation-chip, cellular response to heat
- RRP36 (YOR287C), rRNA-processing protein RRP36: chromatin immunoprecipitation-chip, cellular response to heat; chromatin immunoprecipitation-chip
- YOR289W, uncharacterized protein: microarray RNA expression level
- SNF2 (YOR290C), SWI/SNF catalytic subunit SNF2: chromatin immunoprecipitation-chip, cellular response to heat
- RPS10A (YOR293W), 40S ribosomal protein eS10 RPS10A: microarray RNA expression level
- DGK1 (YOR311C), diacylglycerol kinase: chromatin immunoprecipitation-chip, cellular response to heat
- HSH49 (YOR319W), U2 snRNP complex subunit HSH49: chromatin immunoprecipitation-chip, cellular response to heat
- FRT1 (YOR324C), Frt1p: chromatin immunoprecipitation-chip
- MYO2 (YOR326W), myosin 2: chromatin immunoprecipitation-chip
- VMA4 (YOR332W), H(+)-transporting V1 sector ATPase subunit E: chromatin immunoprecipitation-chip, cellular response to heat
- ALA1 (YOR335C), alanine--tRNA ligase: chromatin immunoprecipitation-chip
- KRE5 (YOR336W), Kre5p: chromatin immunoprecipitation-chip
- PYK2 (YOR347C), pyruvate kinase PYK2: microarray RNA expression level
- SOG2 (YOR353C), Sog2p: chromatin immunoprecipitation-chip, cellular response to heat; chromatin immunoprecipitation-chip
- MSC6 (YOR354C), Msc6p: chromatin immunoprecipitation-chip, cellular response to heat
- PRT1 (YOR361C), translation initiation factor eIF3 core subunit b: chromatin immunoprecipitation-chip, cellular response to heat
- PRE10 (YOR362C), proteasome core particle subunit alpha 7: chromatin immunoprecipitation-chip, cellular response to heat
- RPS12 (YOR369C), 40S ribosomal protein eS12 RPS12: microarray RNA expression level
- MRS6 (YOR370C), GTPase-activating protein MRS6: chromatin immunoprecipitation-chip, cellular response to heat
- YOR385W, uncharacterized protein: microarray RNA expression level
- ULA1 (YPL003W), Ula1p: chromatin immunoprecipitation-chip, cellular response to heat
- RET3 (YPL010W), coatomer subunit zeta: chromatin immunoprecipitation-chip, cellular response to heat
- TAF3 (YPL011C), Taf3p: chromatin immunoprecipitation-chip, cellular response to heat
- HST2 (YPL015C), histone deacetylase HST2: chromatin immunoprecipitation-chip, cellular response to heat
- IRC15 (YPL017C), Irc15p: chromatin immunoprecipitation-chip, cellular response to heat
- CTF19 (YPL018W), Ctf19p: chromatin immunoprecipitation-chip, cellular response to heat
- VTC3 (YPL019C), vacuolar transporter chaperone: chromatin immunoprecipitation-chip, cellular response to heat
- SMA1 (YPL027W), Sma1p: chromatin immunoprecipitation-chip, cellular response to heat
- ERG10 (YPL028W), acetyl-CoA C-acetyltransferase: microarray RNA expression level
- EGD1 (YPL037C), Egd1p: chromatin immunoprecipitation-chip, cellular response to heat
- SGF11 (YPL047W), SAGA histone acetyltransferase complex subunit SGF11: chromatin immunoprecipitation-chip, cellular response to heat
- GRX5 (YPL059W), monothiol glutaredoxin GRX5: chromatin immunoprecipitation-chip, cellular response to heat
- YPL068C, uncharacterized protein: chromatin immunoprecipitation-chip, cellular response to heat
- SSU1 (YPL092W), Ssu1p: chromatin immunoprecipitation-chip, cellular response to heat
- YPL108W, uncharacterized protein: chromatin immunoprecipitation-chip, cellular response to heat
- MRP51 (YPL118W), mitochondrial 37S ribosomal protein bS1m MRP51: chromatin immunoprecipitation-chip, cellular response to heat
- DBP1 (YPL119C), putative DEAD-box ATP-dependent RNA helicase DBP1: chromatin immunoprecipitation-chip, cellular response to heat
- VPS30 (YPL120W), beclin 1: chromatin immunoprecipitation-chip
- MEI5 (YPL121C), Mei5p: chromatin immunoprecipitation-chip
- NAN1 (YPL126W), Nan1p: chromatin immunoprecipitation-chip, cellular response to heat
- RPL5 (YPL131W), 60S ribosomal protein uL18 RPL5: microarray RNA expression level
- RRD2 (YPL152W), peptidylprolyl isomerase RRD2: chromatin immunoprecipitation-chip, cellular response to heat
- PEP4 (YPL154C), proteinase A: chromatin immunoprecipitation-chip, cellular response to heat
- MRX4 (YPL168W), Mrx4p: chromatin immunoprecipitation-chip, cellular response to heat
- DAP1 (YPL170W), Dap1p: chromatin immunoprecipitation-chip, cellular response to heat
- CBC2 (YPL178W), nuclear cap-binding protein subunit CBC2: chromatin immunoprecipitation-chip, cellular response to heat
- PPQ1 (YPL179W), protein-serine/threonine phosphatase: chromatin immunoprecipitation-chip, cellular response to heat
- TCO89 (YPL180W), Tco89p: chromatin immunoprecipitation-chip
- YPL197C: microarray RNA expression level
- HRR25 (YPL204W), serine/threonine protein kinase HRR25: chromatin immunoprecipitation-chip
- PGC1 (YPL206C), phosphatidylglycerol phospholipase: chromatin immunoprecipitation-chip
- NIP7 (YPL211W), ribosome biosynthesis protein NIP7: chromatin immunoprecipitation-chip
- PUS1 (YPL212C), pseudouridine synthase PUS1: chromatin immunoprecipitation-chip
- SAR1 (YPL218W), Arf family GTPase SAR1: chromatin immunoprecipitation-chip, cellular response to heat
- GRE1 (YPL223C), Gre1p: microarray RNA expression level
- CHP1 (YPL225W), ribosome-associated Tef1p biogenesis chaperone CHP1: chromatin immunoprecipitation-chip, cellular response to heat; microarray RNA expression level
- FAS2 (YPL231W), trifunctional fatty acid synthase subunit FAS2: chromatin immunoprecipitation-chip, cellular response to heat
- CIN2 (YPL241C), GTPase-activating protein CIN2: chromatin immunoprecipitation-chip, cellular response to heat
- YPL257W-A, gag protein: microarray RNA expression level
- YRF1-7 (YPL283C), Y' element ATP-dependent helicase protein 1 copy 7: chromatin immunoprecipitation-chip, cellular response to heat
- TIF6 (YPR016C), translation initiation factor 6: chromatin immunoprecipitation-chip, cellular response to heat
- CCL1 (YPR025C), TFIIH complex kinase subunit CCL1: chromatin immunoprecipitation-chip, cellular response to heat; chromatin immunoprecipitation-chip
- ATH1 (YPR026W), alpha,alpha-trehalase ATH1: chromatin immunoprecipitation-chip
- APL4 (YPR029C), AP-1 complex subunit gamma: chromatin immunoprecipitation-chip, cellular response to heat
- ARP7 (YPR034W), Arp7p: chromatin immunoprecipitation-chip, cellular response to heat
- VMA13 (YPR036W), H(+)-transporting V1 sector ATPase subunit H: chromatin immunoprecipitation-chip, cellular response to heat
- SPO24 (YPR036W-A), Spo24p: chromatin immunoprecipitation-chip, cellular response to heat
- PUF2 (YPR042C), Puf2p: chromatin immunoprecipitation-chip, cellular response to heat
- RPL43A (YPR043W), 60S ribosomal protein eL43 RPL43A: chromatin immunoprecipitation-chip, cellular response to heat
- OPI11 (YPR044C), Dubious open reading frame; unlikely to encode a functional protein, based on available experimental and comparative sequence data; largely overlaps verified gene RPL43A/YPR043W; deletion confers sensitivity to GSAO: microarray RNA expression level
- SMK1 (YPR054W), mitogen-activated protein kinase SMK1: chromatin immunoprecipitation-chip, cellular response to heat
- SEC8 (YPR055W), exocyst subunit SEC8: chromatin immunoprecipitation-chip, cellular response to heat; chromatin immunoprecipitation-chip
- ISA2 (YPR067W), Isa2p: chromatin immunoprecipitation-chip, cellular response to heat
- TKL1 (YPR074C), transketolase TKL1: microarray RNA expression level
- OPY2 (YPR075C), Opy2p: chromatin immunoprecipitation-chip, cellular response to heat
- ASA1 (YPR085C), Asa1p: chromatin immunoprecipitation-chip, cellular response to heat
- TMH18 (YPR098C), Tmh18p: chromatin immunoprecipitation-chip, cellular response to heat
- YPR108W-A: chromatin immunoprecipitation-chip, cellular response to heat
- RGC1 (YPR115W), Rgc1p: chromatin immunoprecipitation-chip, cellular response to heat
- CLB2 (YPR119W), B-type cyclin CLB2: chromatin immunoprecipitation-chip
- SPN1 (YPR133C), transcription factor SPN1: chromatin immunoprecipitation-chip, cellular response to heat
- TOM5 (YPR133W-A), Tom5p: chromatin immunoprecipitation-chip, cellular response to heat
- RRP15 (YPR143W), rRNA-processing protein RRP15: chromatin immunoprecipitation-chip, cellular response to heat
- YPR158W-B, gag-pol fusion protein: microarray RNA expression level
- TIF3 (YPR163C), Tif3p: chromatin immunoprecipitation-chip
- MMS1 (YPR164W), Mms1p: chromatin immunoprecipitation-chip
- CSA1 (YPR174C), Csa1p: chromatin immunoprecipitation-chip, cellular response to heat
- DPB2 (YPR175W), DNA polymerase epsilon noncatalytic subunit: chromatin immunoprecipitation-chip, cellular response to heat
- RPC82 (YPR190C), DNA-directed RNA polymerase III subunit C82: chromatin immunoprecipitation-chip, cellular response to heat

Regulator: REB1
Regulator gene: YBR049C, DNA-binding protein REB1
